Inos, CG11143 gene product from transcript CG11143-RA (Drosophila melanogaster)

Lipid-related gene in the LIPID MAPS Proteome Database (LMP008984). Gene ID 35671. UniProt O97477.

Synonyms: bs36h12.y1; CG11143; Dmel\CG11143; INOS
Map Location: 43C3-43C3
Catalytic Activity: D-glucose 6-phosphate = 1D-myo-inositol 3- phosphate.
Cofactor: Name=NAD(+); Xref=ChEBI:CHEBI:57540; Evidence= ;
Pathway: Polyol metabolism; myo-inositol biosynthesis; myo- inositol from D-glucose 6-phosphate: step 1/2.
Similarity: Belongs to the myo-inositol 1-phosphate synthase family.
Subcellular Location: Cytoplasm .
Tissue Specificity: Higher expression in adult heads than bodies.
GO function: inositol-3-phosphate synthase activity (IDA)
GO process: inositol biosynthetic process (ISS); phospholipid biosynthetic process (IEA)
GO component: cytoplasm (ISS)
Domains: Myo-inositol-1-phosphate synthase; Myo-inositol-1-phosphate synthase, GAPDH-like; NAD(P)-binding domain